# Ikbkb (inhibitor of nuclear factor kappa B kinase subunit beta)

Organism: Gallus gallus
Source: PhosphoSitePlus kinase-substrate dataset
Notation: residue and position, then seven residues on each side, with modifiable residues in lower case

Substrates (1):
- RCJMB04_5k17: S578 NRNDSIMsTTPEPPG (in vivo, rat kinase)
